# Transferred to 1.5.1.29
EC 1.6.8.1
Class: Oxidoreductases > Acting on NADH or NADPH > With a flavin as acceptor (deleted sub-subclass)

## Comment
Transferred entry: NAD(P)H dehydrogenase (FMN). Now EC 1.5.1.29, FMN reductase

## History
EC 1.6.8.1 created 1981, deleted 2002
